Jk1423 regulon
Corynebacterium urealyticum DSM 7109, RegPrecise 3

Regulator family: TetR
Regulator locus tag: cur_0148
Regulog: Jk1423 - Corynebacteriaceae
Regulator type: Transcription factor
Regulation mode: repressor (activator)
Size: 3 genes in 1 operons
Method: comparative genomics reconstruction; positions are relative to the first gene's start codon

Regulated operons:
- jk1421-jk1422-jk1423. Sites: TTGGCAACGCCTTGTTTTCAT at -126 (score 5.6); TTGGCAACACGGTGTTGCTAA at -104 (score 6.4). Genes: jk1421 (cur_0150): Predicted ABC transporter, permease protein; jk1422 (cur_0149): Predicted ABC transporter, ATP-binding protein; jk1423 (cur_0148): Predicted transcriptional regulator, TetR family.
